Pterocarpan biosynthesis

Organism: Oryza sativa
Source: Plant Reactome R-OSA-1119398; GO: flavonoid phytoalexin biosynthetic process (GO:0009716)

Parent pathway: Secondary metabolism

pterocarpan biosynthesis: A group of isoflavonoid phytoalexins predominantly in leguminous plants
Developed by Gramene.org

Steps in order:

1. 2-hydroxyisoflavanone->daidzein+H2O
2-hydroxyisoflavanone is converted to daidzein by 2-hydroxyisoflavanone dehydratase.
2-hydroxyisoflavanone → daidzein + H2O
Location: cytosol
Enzyme or catalyst: alpha/beta hydrolase fold (LOC_OS07G34170.1), 2-hydroxyisoflavanone dehydratase activity (EC 4.2.1.105)
Where:
  2-hydroxyisoflavanone = 2,4',7-trihydroxyisoflavanone
Followed by: step 4, step 2

2. 2-hydroxyisoflavanone+S-adenosyl-L-methionine->2,7-dihydroxy-4'-methoxyisoflavanone+S-adenosyl-L-homocysteine
2-hydroxyisoflavanone + AdoMet → 2,7-dihydroxy-4'-methoxyisoflavanone + AdoHcy
Location: cytosol
Where:
  AdoMet = S-adenosyl-L-methionine zwitterion
  AdoHcy = S-adenosyl-L-homocysteine zwitterion
Followed by: step 3

3. 2,7-dihydroxy-4'-methoxyisoflavanone->formononetin+H2O
2,7-dihydroxy-4'-methoxyisoflavanone → formononetin + H2O
Location: cytosol

4. daidzein+S-adenosyl-L-methionine->formononetin+S-adenosyl-L-homocysteine
Daidzein is converted to formononetin by an unknown gene product.
AdoMet + daidzein → AdoHcy + formononetin
Location: cytosol

Genes (1): LOC_OS07G34170.1